MICB (Homo sapiens): relations recorded in Comparative Toxicogenomics Database
This database curates links between chemicals and genes. Its gene-to-gene pairs are inferred by rule, often only because both genes are linked to the same chemical, so the cited papers may not show a direct effect.

MICB has its expression controlled by EGF [PMID 24758408]; NOG [PMID 27188386].
MICB is affected by 17beta-estradiol [PMID 24758408]; 2-palmitoylglycerol [PMID 37199045]; 4,4'-sulfonyldiphenol [PMID 31601247]; 5-aza-2'-deoxycytidine [PMID 18395517]; 8-Br-cAMP [PMID 22079614]; Arsenic [PMID 25304211, 32525701]; Arsenic Trioxide [PMID 18463537, 26705709]; Lactic Acid [PMID 30851411]; N(alpha)-methyl-L-tryptophan [PMID 31054353]; Resveratrol [PMID 19167446, 22406996]; acrylamide [PMID 32763439]; aflatoxin B1 [PMID 20106945, 22100608]; aldehyde [PMID 25014914]; all-trans-retinoic acid [PMID 33167477]; aristolochic acid A [PMID 33212167]; avobenzone [PMID 31016361]; benzo[a]pyrene [PMID 20106945, 21632981, 27901495, 32234424]; bisphenol A [PMID 31601247]; butanal [PMID 26079696]; caffeine [PMID 18395517]; carbamazepine [PMID 25979313]; cisplatin [PMID 27594783]; coumestrol [PMID 19167446]; cyclosporin A [PMID 21632981, 25562108, 27989131]; cylindrospermopsin [PMID 24921660].
MICB is affected by dorsomorphin [PMID 27188386]; doxorubicin [PMID 29803840]; entinostat [PMID 26272509, 27188386]; erlotinib hydrochloride [PMID 21951556]; formaldehyde [PMID 23649840]; fulvestrant [PMID 31601247]; gefitinib [PMID 21951556]; ketoconazole [PMID 32060585]; methotrexate [PMID 21678067]; methyl methanesulfonate [PMID 23649840]; methylmercury chloride [PMID 23179753, 26272509, 27188386, 28001369]; nickel atom [PMID 24768652, 25583101]; panobinostat [PMID 26272509, 27188386]; paracetamol [PMID 22230336]; pentanal [PMID 26079696]; propanal [PMID 26079696]; quercetin [PMID 21632981]; silicon dioxide [PMID 25351596, 25895662]; sodium arsenite [PMID 28589171, 34032870]; sodium dodecyl sulfate [PMID 31734321]; temozolomide [PMID 31758290]; thapsigargin [PMID 29453283]; triadimefon [PMID 26705709]; trichostatin A [PMID 24935251, 26272509, 27188386]; urethane [PMID 28818685].
MICB is affected by valproic acid [PMID 19101580, 23179753, 24383497, 24935251, 25979313, 26272509 and 3 more]; vorinostat [PMID 27188386].